Dihydrozeatin riboside (cpd15151) in ModelSEED biochemistry

formula C15H23N5O5, charge 0, mass 353.0; SMILES CC(CO)CCNc1ncnc2c1ncn2[C@@H]1O[C@H](CO)[C@@H](O)[C@H]1O; InChIKey DBVVQDGIJAUEAZ-YXYADJKSSA-N

KEGG C16447

Formed in:
- 2 H+ + trans-Zeatin riboside <=> Dihydrozeatin riboside (rxn07856)
- H2O + Dihydrozeatin riboside monophosphate => Phosphate + Dihydrozeatin riboside (rxn07860)
Consumed in:
- H2O + Dihydrozeatin riboside <=> D-Ribose + Dihydrozeatin (rxn07863)
- H2O + Dihydrozeatin riboside <=> Dihydrozeatin + beta-D-Ribofuranose (rxn15719)